Toll-like receptor signaling pathway (p38 cascade) ( Toll-like receptor signaling pathway (p38 cascade) )
Source: INOH, through Pathway Commons. Organism: Homo sapiens.
Genes (14): CD14, IRAK1, IRAK4, LBP, LY96, MAP3K7, MYD88, TAB1, TAB2, TLR4, TOLLIP, TRAF6, UBE2N, UBE2V1
Small molecules (1): lipopolysaccharide
Pathway Commons derived these pairs by rule from the database's reactions. Any PMIDs belong to those reactions, and may not test the pair. Where INOH names a whole class, such as kinases, every member is listed, tested or not.

Binary relations derived from the pathway's reactions:
- lipopolysaccharide affects CD14 [PMID 10223745, 10975854, 12057914, 12176910, 14609719, 15135313 and 15 more]; LBP [PMID 14609719, 20699433, 35811015]; LY96 [PMID 14609719, 26037075]; TLR4 [PMID 10835634, 12176910, 12575980, 12848851, 14609719, 15665042 and 88 more].
- IRAK4 changes the state of IRAK1 [PMID 8599092, 10217414, 11923871, 11960013, 12217523, 12297423 and 11 more].
- Each of UBE2N, UBE2V1 changes the state of TRAF6 [PMID 10882101, 11057907, 11460167, 12217523, 12242293, 12620219 and 13 more].
- IRAK4 controls phosphorylation of IRAK1 [PMID 11960013, 12217523, 12620219, 12721283, 12893815, 14625308 and 5 more].
- Found in complexes with one another: IRAK1, IRAK4, MYD88, TLR4, TOLLIP, TRAF6 [PMID 10465784, 12217523, 12496252, 12620219, 12893815].
- Found in complexes with one another: MAP3K7, TAB1, TAB2, TRAF6, UBE2N, UBE2V1 [PMID 11057907, 11460167, 12242293, 12620219, 12893815, 14681455 and 9 more].
- Found in complexes with one another: IRAK1, MAP3K7, TAB1, TAB2 [PMID 12620219].
- Found in complexes with one another: CD14, LBP, LY96, TLR4 [PMID 12360211, 14609719, 14681455, 19252480, 33576548, 34180006].